PMA2 (SGD:S000005957)
Organism: Saccharomyces cerevisiae S288C
Type: Gene Ontology causal activity model

Annotated activities:
- PMA2 has P-type proton-exporting transporter activity [direct assay: PMID 8396147]
- PMA2 acts in proton transmembrane transport [direct assay: PMID 8396147]
Other statements:
- PMA2 (located in cell periphery) [high throughput direct assay: PMID 26928762]
- PMA2 (located in mitochondrion) [high throughput direct assay: PMID 16823961]
- PMA2 (located in plasma membrane) [direct assay: PMID 8396147]